Outer
Organism: Homo sapiens
Source: UniProt tissue, tissue

Members (11):
- FSCN2, GRK7, KCNQ4, NYX, PLA2G5, SAMD11, SLC24A1, SLCO1A2, TBL1Y, UCN, ZNF513